Candidate Homo sapiens genes, from OCR of the figure and alias matching: BAX, BAD, IGF1, MDM2
Candidate Mus musculus genes, from OCR of the figure and alias matching: Bax, Bad, Mdm2

Caption: Possible mechanisms of SFN role in tumorigenesis. Although SFN dependent on P53 induces the cell cycle arrest, it can prevent apoptosis by sequestrating Bad and Bax, which symbolizes an excellent capability of SFN as an oncogene []. In addition, it may have roles in proliferation, growth, motility, differentiation, and metabolism through PI3K/Akt pathway [].
Paper: Quantitative Expression of SFN, lncRNA CCDC18-AS1, and lncRNA LINC01343 in Human Breast Cancer as the Regulator Biomarkers in a Novel ceRNA Network: Based on Bioinformatics and Experimental Analyses. Mehrnoush Rishehri, et al. Genet Res (Camb). 2022;2022:6787791. PMC9484965, F9
Pathway figure: Quantitative Expression of SFN, lncRNA CCDC18-AS1, and lncRNA LINC01343 in Human Breast Cancer as the Regulator Biomarkers in a Novel ceRNA Network: Based on Bioinformatics and Experimental Analyses
